A lipid-related gene of Drosophila melanogaster (LIPID MAPS Proteome Database).

Similarity: Belongs to the OSBP family. {ECO:0000256 RuleBase:RU003844}.
Similarity: Contains 1 PH domain. {ECO:0000256 RuleBase:RU003350}.
GO process: lipid transport (IEA)
Domains: Oxysterol-binding protein; Oxysterol-binding protein, conserved site; Pleckstrin homology domain; Pleckstrin homology-like domain

The entry described above is CG42668, CG42668 gene product from transcript CG42668-RK (Drosophila melanogaster).